Ozone (part 4 of 46)
Homo sapiens, Comparative Toxicogenomics Database, MeSH D010126

- [Acrolein co-treated with methacrylaldehyde co-treated with Ozone] results in increased oxidation of ARVCF mRNA (PMID 32845096)
- [Air Pollutants results in increased abundance of [Acrolein co-treated with methacrylaldehyde co-treated with alpha-pinene co-treated with Ozone]] which results in increased expression of and results in increased oxidation of ARVCF mRNA (PMID 32699268)
- [Volatile Organic Compounds co-treated with Ozone] results in increased expression of and results in increased oxidation of ARVCF mRNA (PMID 32699268)
- [Acrolein co-treated with methacrylaldehyde co-treated with alpha-pinene co-treated with Ozone] results in increased expression of ASAH1 mRNA (PMID 32699268)
- [Air Pollutants results in increased abundance of [Acrolein co-treated with methacrylaldehyde co-treated with alpha-pinene co-treated with Ozone]] which results in increased expression of ASAH1 mRNA (PMID 32699268)
- [Volatile Organic Compounds co-treated with Ozone] results in increased expression of ASAH1 mRNA (PMID 32699268)
- [Acrolein co-treated with methacrylaldehyde co-treated with Ozone] results in decreased expression of ASAP1 mRNA (PMID 32845096)
- [Acrolein co-treated with methacrylaldehyde co-treated with alpha-pinene co-treated with Ozone] results in decreased expression of ASB1 mRNA (PMID 32699268)
- [Air Pollutants results in increased abundance of [Acrolein co-treated with methacrylaldehyde co-treated with alpha-pinene co-treated with Ozone]] which results in decreased expression of ASB1 mRNA (PMID 32699268)
- [Volatile Organic Compounds co-treated with Ozone] results in decreased expression of ASB1 mRNA (PMID 32699268)
- [Air Pollutants results in increased abundance of Ozone] which affects the expression of ASB2 mRNA (PMID 35430440)
- [Air Pollutants results in increased abundance of Ozone] which affects the expression of ASB8 mRNA (PMID 35430440)
- [Acrolein co-treated with methacrylaldehyde co-treated with alpha-pinene co-treated with Ozone] results in increased oxidation of ASNSD1 mRNA (PMID 32699268)
- [Air Pollutants results in increased abundance of [Acrolein co-treated with methacrylaldehyde co-treated with alpha-pinene co-treated with Ozone]] which results in increased oxidation of ASNSD1 mRNA (PMID 32699268)
- [Volatile Organic Compounds co-treated with Ozone] results in increased oxidation of ASNSD1 mRNA (PMID 32699268)
- [Air Pollutants results in increased abundance of Ozone] which affects the expression of ASXL2 mRNA (PMID 35430440)
- [Air Pollutants results in increased abundance of Ozone] which affects the expression of ATAD1 mRNA (PMID 35430440)
- [Air Pollutants results in increased abundance of Ozone] which affects the expression of ATAD2B mRNA (PMID 35430440)
- [Acrolein co-treated with methacrylaldehyde co-treated with alpha-pinene co-treated with Ozone] results in decreased expression of ATAD3A mRNA (PMID 32699268)
- [Air Pollutants results in increased abundance of [Acrolein co-treated with methacrylaldehyde co-treated with alpha-pinene co-treated with Ozone]] which results in decreased expression of ATAD3A mRNA (PMID 32699268)
- [Volatile Organic Compounds co-treated with Ozone] results in decreased expression of ATAD3A mRNA (PMID 32699268)
- [Acrolein co-treated with methacrylaldehyde co-treated with alpha-pinene co-treated with Ozone] results in decreased expression of ATE1 mRNA (PMID 32699268)
- [Acrolein co-treated with methacrylaldehyde co-treated with Ozone] results in decreased expression of ATE1 mRNA (PMID 32845096)
- [Air Pollutants results in increased abundance of [Acrolein co-treated with methacrylaldehyde co-treated with alpha-pinene co-treated with Ozone]] which results in decreased expression of ATE1 mRNA (PMID 32699268)
- [Volatile Organic Compounds co-treated with Ozone] results in decreased expression of ATE1 mRNA (PMID 32699268)
- [Acrolein co-treated with methacrylaldehyde co-treated with alpha-pinene co-treated with Ozone] results in increased oxidation of ATF2 mRNA (PMID 32699268)
- [Air Pollutants results in increased abundance of [Acrolein co-treated with methacrylaldehyde co-treated with alpha-pinene co-treated with Ozone]] which results in increased oxidation of ATF2 mRNA (PMID 32699268)
- [Volatile Organic Compounds co-treated with Ozone] results in increased oxidation of ATF2 mRNA (PMID 32699268)
- [Acrolein co-treated with methacrylaldehyde co-treated with alpha-pinene co-treated with Ozone] results in increased oxidation of ATF7IP mRNA (PMID 32699268)
- [Air Pollutants results in increased abundance of [Acrolein co-treated with methacrylaldehyde co-treated with alpha-pinene co-treated with Ozone]] which results in increased oxidation of ATF7IP mRNA (PMID 32699268)
- [Volatile Organic Compounds co-treated with Ozone] results in increased oxidation of ATF7IP mRNA (PMID 32699268)
- [Acrolein co-treated with methacrylaldehyde co-treated with alpha-pinene co-treated with Ozone] results in increased oxidation of ATG14 mRNA (PMID 32699268)
- [Air Pollutants results in increased abundance of [Acrolein co-treated with methacrylaldehyde co-treated with alpha-pinene co-treated with Ozone]] which results in increased oxidation of ATG14 mRNA (PMID 32699268)
- [Air Pollutants results in increased abundance of Ozone] which affects the expression of ATG14 mRNA (PMID 35430440)
- [Volatile Organic Compounds co-treated with Ozone] results in increased oxidation of ATG14 mRNA (PMID 32699268)
- [Acrolein co-treated with methacrylaldehyde co-treated with alpha-pinene co-treated with Ozone] results in decreased expression of ATG16L2 mRNA (PMID 32699268)
- [Air Pollutants results in increased abundance of [Acrolein co-treated with methacrylaldehyde co-treated with alpha-pinene co-treated with Ozone]] which results in decreased expression of ATG16L2 mRNA (PMID 32699268)
- [Air Pollutants results in increased abundance of Ozone] which affects the expression of ATG16L2 mRNA (PMID 35430440)
- [Volatile Organic Compounds co-treated with Ozone] results in decreased expression of ATG16L2 mRNA (PMID 32699268)
- [Acrolein co-treated with methacrylaldehyde co-treated with alpha-pinene co-treated with Ozone] results in decreased expression of ATG2A mRNA (PMID 32699268)
- [Air Pollutants results in increased abundance of [Acrolein co-treated with methacrylaldehyde co-treated with alpha-pinene co-treated with Ozone]] which results in decreased expression of ATG2A mRNA (PMID 32699268)
- [Air Pollutants results in increased abundance of Ozone] which affects the expression of ATG2A mRNA (PMID 35430440)
- [Volatile Organic Compounds co-treated with Ozone] results in decreased expression of ATG2A mRNA (PMID 32699268)
- [Acrolein co-treated with methacrylaldehyde co-treated with alpha-pinene co-treated with Ozone] results in increased oxidation of ATG4B mRNA (PMID 32699268)
- [Air Pollutants results in increased abundance of [Acrolein co-treated with methacrylaldehyde co-treated with alpha-pinene co-treated with Ozone]] which results in increased oxidation of ATG4B mRNA (PMID 32699268)
- [Volatile Organic Compounds co-treated with Ozone] results in increased oxidation of ATG4B mRNA (PMID 32699268)
- [Acrolein co-treated with methacrylaldehyde co-treated with alpha-pinene co-treated with Ozone] results in decreased expression of ATG5 mRNA (PMID 32699268)
- [Acrolein co-treated with methacrylaldehyde co-treated with Ozone] results in decreased expression of ATG5 mRNA (PMID 32845096)
- [Air Pollutants results in increased abundance of [Acrolein co-treated with methacrylaldehyde co-treated with alpha-pinene co-treated with Ozone]] which results in decreased expression of ATG5 mRNA (PMID 32699268)
- [Volatile Organic Compounds co-treated with Ozone] results in decreased expression of ATG5 mRNA (PMID 32699268)
- [Air Pollutants results in increased abundance of Ozone] which affects the expression of ATG7 mRNA (PMID 35430440)
- [Air Pollutants results in increased abundance of Ozone] which affects the expression of ATG9A mRNA (PMID 35430440)
- [Acrolein co-treated with methacrylaldehyde co-treated with alpha-pinene co-treated with Ozone] results in increased expression of ATL3 mRNA (PMID 32699268)
- [Air Pollutants results in increased abundance of [Acrolein co-treated with methacrylaldehyde co-treated with alpha-pinene co-treated with Ozone]] which results in increased expression of ATL3 mRNA (PMID 32699268)
- [Air Pollutants results in increased abundance of Ozone] which affects the expression of ATL3 mRNA (PMID 35430440)
- [Volatile Organic Compounds co-treated with Ozone] results in increased expression of ATL3 mRNA (PMID 32699268)
- [Acrolein co-treated with methacrylaldehyde co-treated with alpha-pinene co-treated with Ozone] results in increased oxidation of ATM mRNA (PMID 32699268)
- [Air Pollutants results in increased abundance of [Acrolein co-treated with methacrylaldehyde co-treated with alpha-pinene co-treated with Ozone]] which results in increased oxidation of ATM mRNA (PMID 32699268)
- [Volatile Organic Compounds co-treated with Ozone] results in increased oxidation of ATM mRNA (PMID 32699268)
- [Air Pollutants results in increased abundance of Ozone] which affects the expression of ATMIN mRNA (PMID 35430440)
- [Acrolein co-treated with methacrylaldehyde co-treated with alpha-pinene co-treated with Ozone] results in decreased expression of ATOSA mRNA (PMID 32699268)
- [Air Pollutants results in increased abundance of [Acrolein co-treated with methacrylaldehyde co-treated with alpha-pinene co-treated with Ozone]] which results in decreased expression of ATOSA mRNA (PMID 32699268)
- [Volatile Organic Compounds co-treated with Ozone] results in decreased expression of ATOSA mRNA (PMID 32699268)
- [Acrolein co-treated with methacrylaldehyde co-treated with alpha-pinene co-treated with Ozone] results in decreased expression of ATOSB mRNA (PMID 32699268)
- [Air Pollutants results in increased abundance of [Acrolein co-treated with methacrylaldehyde co-treated with alpha-pinene co-treated with Ozone]] which results in decreased expression of ATOSB mRNA (PMID 32699268)
- [Air Pollutants results in increased abundance of Ozone] which affects the expression of ATOSB mRNA (PMID 35430440)
- [Volatile Organic Compounds co-treated with Ozone] results in decreased expression of ATOSB mRNA (PMID 32699268)
- [Air Pollutants results in increased abundance of Ozone] which affects the expression of ATP11A mRNA (PMID 35430440)
- [Air Pollutants results in increased abundance of Ozone] which affects the methylation of ATP11A gene (PMID 35835166)
- [Acrolein co-treated with methacrylaldehyde co-treated with alpha-pinene co-treated with Ozone] results in increased oxidation of ATP13A2 mRNA (PMID 32699268)
- [Air Pollutants results in increased abundance of [Acrolein co-treated with methacrylaldehyde co-treated with alpha-pinene co-treated with Ozone]] which results in increased oxidation of ATP13A2 mRNA (PMID 32699268)
- [Volatile Organic Compounds co-treated with Ozone] results in increased oxidation of ATP13A2 mRNA (PMID 32699268)
- [Air Pollutants results in increased abundance of Ozone] which affects the expression of ATP1A1 mRNA (PMID 35430440)
- [Acrolein co-treated with methacrylaldehyde co-treated with Ozone] results in increased expression of ATP2A1 mRNA (PMID 32845096)
- [Acrolein co-treated with methacrylaldehyde co-treated with alpha-pinene co-treated with Ozone] results in decreased expression of ATP2A2 mRNA (PMID 32699268)
- [Acrolein co-treated with methacrylaldehyde co-treated with Ozone] results in increased expression of ATP2A2 mRNA (PMID 32845096)
- [Air Pollutants results in increased abundance of [Acrolein co-treated with methacrylaldehyde co-treated with alpha-pinene co-treated with Ozone]] which results in decreased expression of ATP2A2 mRNA (PMID 32699268)
- [Air Pollutants results in increased abundance of Ozone] which affects the expression of ATP2A2 mRNA (PMID 35430440)
- ATP2A2 protein affects the susceptibility to Ozone (PMID 19201925)
- [Volatile Organic Compounds co-treated with Ozone] results in decreased expression of ATP2A2 mRNA (PMID 32699268)
- [Air Pollutants results in increased abundance of Ozone] which affects the expression of ATP2B1 mRNA (PMID 35430440)
- [Acrolein co-treated with methacrylaldehyde co-treated with alpha-pinene co-treated with Ozone] results in increased oxidation of ATP2B4 mRNA (PMID 32699268)
- [Air Pollutants results in increased abundance of [Acrolein co-treated with methacrylaldehyde co-treated with alpha-pinene co-treated with Ozone]] which results in increased oxidation of ATP2B4 mRNA (PMID 32699268)
- [Volatile Organic Compounds co-treated with Ozone] results in increased oxidation of ATP2B4 mRNA (PMID 32699268)
- [Acrolein co-treated with methacrylaldehyde co-treated with alpha-pinene co-treated with Ozone] results in increased oxidation of ATP2C1 mRNA (PMID 32699268)
- [Acrolein co-treated with methacrylaldehyde co-treated with Ozone] results in increased oxidation of ATP2C1 mRNA (PMID 32845096)
- [Air Pollutants results in increased abundance of [Acrolein co-treated with methacrylaldehyde co-treated with alpha-pinene co-treated with Ozone]] which results in increased oxidation of ATP2C1 mRNA (PMID 32699268)
- [Volatile Organic Compounds co-treated with Ozone] results in increased oxidation of ATP2C1 mRNA (PMID 32699268)
- [Acrolein co-treated with methacrylaldehyde co-treated with alpha-pinene co-treated with Ozone] results in increased expression of ATP5F1D mRNA (PMID 32699268)
- [Air Pollutants results in increased abundance of [Acrolein co-treated with methacrylaldehyde co-treated with alpha-pinene co-treated with Ozone]] which results in increased expression of ATP5F1D mRNA (PMID 32699268)
- [Volatile Organic Compounds co-treated with Ozone] results in increased expression of ATP5F1D mRNA (PMID 32699268)
- [Acrolein co-treated with methacrylaldehyde co-treated with alpha-pinene co-treated with Ozone] results in decreased expression of ATP5PB mRNA (PMID 32699268)
- [Air Pollutants results in increased abundance of [Acrolein co-treated with methacrylaldehyde co-treated with alpha-pinene co-treated with Ozone]] which results in decreased expression of ATP5PB mRNA (PMID 32699268)
- [Volatile Organic Compounds co-treated with Ozone] results in decreased expression of ATP5PB mRNA (PMID 32699268)
- [Acrolein co-treated with methacrylaldehyde co-treated with alpha-pinene co-treated with Ozone] results in increased oxidation of ATP6AP2 mRNA (PMID 32699268)
- [Air Pollutants results in increased abundance of [Acrolein co-treated with methacrylaldehyde co-treated with alpha-pinene co-treated with Ozone]] which results in increased oxidation of ATP6AP2 mRNA (PMID 32699268)
- [Volatile Organic Compounds co-treated with Ozone] results in increased oxidation of ATP6AP2 mRNA (PMID 32699268)
- [Acrolein co-treated with methacrylaldehyde co-treated with alpha-pinene co-treated with Ozone] results in increased oxidation of ATP6V0A1 mRNA (PMID 32699268)
- [Air Pollutants results in increased abundance of [Acrolein co-treated with methacrylaldehyde co-treated with alpha-pinene co-treated with Ozone]] which results in increased oxidation of ATP6V0A1 mRNA (PMID 32699268)
- [Volatile Organic Compounds co-treated with Ozone] results in increased oxidation of ATP6V0A1 mRNA (PMID 32699268)
- [Air Pollutants results in increased abundance of Ozone] which affects the expression of ATP6V0B mRNA (PMID 35430440)
- [Acrolein co-treated with methacrylaldehyde co-treated with alpha-pinene co-treated with Ozone] results in increased oxidation of ATP6V0D1 mRNA (PMID 32699268)
- [Acrolein co-treated with methacrylaldehyde co-treated with Ozone] results in increased oxidation of ATP6V0D1 mRNA (PMID 32845096)
- [Air Pollutants results in increased abundance of [Acrolein co-treated with methacrylaldehyde co-treated with alpha-pinene co-treated with Ozone]] which results in increased oxidation of ATP6V0D1 mRNA (PMID 32699268)
- [Volatile Organic Compounds co-treated with Ozone] results in increased oxidation of ATP6V0D1 mRNA (PMID 32699268)
- [Acrolein co-treated with methacrylaldehyde co-treated with alpha-pinene co-treated with Ozone] results in decreased expression of ATP6V1B2 mRNA (PMID 32699268)
- [Air Pollutants results in increased abundance of [Acrolein co-treated with methacrylaldehyde co-treated with alpha-pinene co-treated with Ozone]] which results in decreased expression of ATP6V1B2 mRNA (PMID 32699268)
- [Volatile Organic Compounds co-treated with Ozone] results in decreased expression of ATP6V1B2 mRNA (PMID 32699268)
- [Acrolein co-treated with methacrylaldehyde co-treated with alpha-pinene co-treated with Ozone] results in increased oxidation of ATP6V1D mRNA (PMID 32699268)
- [Air Pollutants results in increased abundance of [Acrolein co-treated with methacrylaldehyde co-treated with alpha-pinene co-treated with Ozone]] which results in increased oxidation of ATP6V1D mRNA (PMID 32699268)
- [Volatile Organic Compounds co-treated with Ozone] results in increased oxidation of ATP6V1D mRNA (PMID 32699268)
- [Air Pollutants results in increased abundance of Ozone] which affects the expression of ATP6V1E1 mRNA (PMID 35430440)
- [Air Pollutants results in increased abundance of Ozone] which affects the expression of ATP7B mRNA (PMID 35430440)
- [Acrolein co-treated with methacrylaldehyde co-treated with alpha-pinene co-treated with Ozone] results in decreased expression of ATPAF1 mRNA (PMID 32699268)
- [Acrolein co-treated with methacrylaldehyde co-treated with Ozone] results in decreased expression of ATPAF1 mRNA (PMID 32845096)
- [Air Pollutants results in increased abundance of [Acrolein co-treated with methacrylaldehyde co-treated with alpha-pinene co-treated with Ozone]] which results in decreased expression of ATPAF1 mRNA (PMID 32699268)
- [Volatile Organic Compounds co-treated with Ozone] results in decreased expression of ATPAF1 mRNA (PMID 32699268)
- [Air Pollutants results in increased abundance of Ozone] which affects the expression of ATRN mRNA (PMID 35430440)
- [Acrolein co-treated with methacrylaldehyde co-treated with alpha-pinene co-treated with Ozone] results in decreased expression of ATRX mRNA (PMID 32699268)
- [Air Pollutants results in increased abundance of [Acrolein co-treated with methacrylaldehyde co-treated with alpha-pinene co-treated with Ozone]] which results in decreased expression of ATRX mRNA (PMID 32699268)
- [Volatile Organic Compounds co-treated with Ozone] results in decreased expression of ATRX mRNA (PMID 32699268)
- [Acrolein co-treated with methacrylaldehyde co-treated with alpha-pinene co-treated with Ozone] results in decreased expression of ATXN1L mRNA (PMID 32699268)
- [Air Pollutants results in increased abundance of [Acrolein co-treated with methacrylaldehyde co-treated with alpha-pinene co-treated with Ozone]] which results in decreased expression of ATXN1L mRNA (PMID 32699268)
- [Volatile Organic Compounds co-treated with Ozone] results in decreased expression of ATXN1L mRNA (PMID 32699268)
- [Acrolein co-treated with methacrylaldehyde co-treated with Ozone] results in increased expression of ATXN2L mRNA (PMID 32845096)
- [Air Pollutants results in increased abundance of Ozone] which affects the expression of ATXN2L mRNA (PMID 35430440)
- [Acrolein co-treated with methacrylaldehyde co-treated with Ozone] results in decreased expression of ATXN3 mRNA (PMID 32845096)
- [Air Pollutants results in increased abundance of Ozone] which affects the expression of ATXN7 mRNA (PMID 35430440)
- [Acrolein co-treated with methacrylaldehyde co-treated with alpha-pinene co-treated with Ozone] results in decreased expression of ATXN7L3 mRNA (PMID 32699268)
- [Acrolein co-treated with methacrylaldehyde co-treated with Ozone] results in decreased expression of ATXN7L3 mRNA (PMID 32845096)
- [Air Pollutants results in increased abundance of [Acrolein co-treated with methacrylaldehyde co-treated with alpha-pinene co-treated with Ozone]] which results in decreased expression of ATXN7L3 mRNA (PMID 32699268)
- [Air Pollutants results in increased abundance of Ozone] which affects the expression of ATXN7L3 mRNA (PMID 35430440)
- [Volatile Organic Compounds co-treated with Ozone] results in decreased expression of ATXN7L3 mRNA (PMID 32699268)
- [Air Pollutants results in increased abundance of Ozone] which affects the expression of AUH mRNA (PMID 35430440)
- [Acrolein co-treated with methacrylaldehyde co-treated with alpha-pinene co-treated with Ozone] results in increased expression of AURKA mRNA (PMID 32699268)
- [Air Pollutants results in increased abundance of [Acrolein co-treated with methacrylaldehyde co-treated with alpha-pinene co-treated with Ozone]] which results in increased expression of AURKA mRNA (PMID 32699268)
- [Volatile Organic Compounds co-treated with Ozone] results in increased expression of AURKA mRNA (PMID 32699268)
- [Air Pollutants results in increased abundance of Ozone] which affects the expression of AURKAIP1 mRNA (PMID 35430440)
- [Air Pollutants results in increased abundance of Ozone] which affects the expression of AVL9 mRNA (PMID 35430440)
- [Acrolein co-treated with methacrylaldehyde co-treated with alpha-pinene co-treated with Ozone] results in increased oxidation of AZIN1 mRNA (PMID 32699268)
- [Air Pollutants results in increased abundance of [Acrolein co-treated with methacrylaldehyde co-treated with alpha-pinene co-treated with Ozone]] which results in increased oxidation of AZIN1 mRNA (PMID 32699268)
- [Air Pollutants results in increased abundance of Ozone] which affects the expression of AZIN1 mRNA (PMID 35430440)
- [Volatile Organic Compounds co-treated with Ozone] results in increased oxidation of AZIN1 mRNA (PMID 32699268)
- [Air Pollutants results in increased abundance of Ozone] which affects the expression of B2M mRNA (PMID 35430440)
- [Acrolein co-treated with methacrylaldehyde co-treated with alpha-pinene co-treated with Ozone] results in increased expression of B3GALNT1 mRNA (PMID 32699268)
- [Air Pollutants results in increased abundance of [Acrolein co-treated with methacrylaldehyde co-treated with alpha-pinene co-treated with Ozone]] which results in increased expression of B3GALNT1 mRNA (PMID 32699268)
- [Volatile Organic Compounds co-treated with Ozone] results in increased expression of B3GALNT1 mRNA (PMID 32699268)
- [Air Pollutants results in increased abundance of Ozone] which affects the methylation of B4GALNT4 gene (PMID 35835166)
- [Acrolein co-treated with methacrylaldehyde co-treated with alpha-pinene co-treated with Ozone] results in increased expression of B4GALT2 mRNA (PMID 32699268)
- [Air Pollutants results in increased abundance of [Acrolein co-treated with methacrylaldehyde co-treated with alpha-pinene co-treated with Ozone]] which results in increased expression of B4GALT2 mRNA (PMID 32699268)
- [Volatile Organic Compounds co-treated with Ozone] results in increased expression of B4GALT2 mRNA (PMID 32699268)
- [Acrolein co-treated with methacrylaldehyde co-treated with alpha-pinene co-treated with Ozone] results in increased expression of B4GALT4 mRNA (PMID 32699268)
- [Air Pollutants results in increased abundance of [Acrolein co-treated with methacrylaldehyde co-treated with alpha-pinene co-treated with Ozone]] which results in increased expression of B4GALT4 mRNA (PMID 32699268)
- [Volatile Organic Compounds co-treated with Ozone] results in increased expression of B4GALT4 mRNA (PMID 32699268)
- [Acrolein co-treated with methacrylaldehyde co-treated with alpha-pinene co-treated with Ozone] results in increased oxidation of B4GALT7 mRNA (PMID 32699268)
- [Air Pollutants results in increased abundance of [Acrolein co-treated with methacrylaldehyde co-treated with alpha-pinene co-treated with Ozone]] which results in increased oxidation of B4GALT7 mRNA (PMID 32699268)
- [Volatile Organic Compounds co-treated with Ozone] results in increased oxidation of B4GALT7 mRNA (PMID 32699268)
- [Acrolein co-treated with methacrylaldehyde co-treated with Ozone] results in decreased expression of BACE2 mRNA (PMID 32845096)
- [Acrolein co-treated with methacrylaldehyde co-treated with alpha-pinene co-treated with Ozone] results in increased oxidation of BACH1 mRNA (PMID 32699268)
- [Air Pollutants results in increased abundance of [Acrolein co-treated with methacrylaldehyde co-treated with alpha-pinene co-treated with Ozone]] which results in increased oxidation of BACH1 mRNA (PMID 32699268)
- [Volatile Organic Compounds co-treated with Ozone] results in increased oxidation of BACH1 mRNA (PMID 32699268)
- [Acrolein co-treated with methacrylaldehyde co-treated with alpha-pinene co-treated with Ozone] results in decreased expression of BAG1 mRNA (PMID 32699268)
- [Air Pollutants results in increased abundance of [Acrolein co-treated with methacrylaldehyde co-treated with alpha-pinene co-treated with Ozone]] which results in decreased expression of BAG1 mRNA (PMID 32699268)
- [Air Pollutants results in increased abundance of Ozone] which affects the expression of BAG1 mRNA (PMID 35430440)
- [Volatile Organic Compounds co-treated with Ozone] results in decreased expression of BAG1 mRNA (PMID 32699268)
- [Air Pollutants results in increased abundance of Ozone] which affects the expression of BAHCC1 mRNA (PMID 35430440)
- [Acrolein co-treated with methacrylaldehyde co-treated with alpha-pinene co-treated with Ozone] results in increased oxidation of BAIAP2 mRNA (PMID 32699268)
- [Air Pollutants results in increased abundance of [Acrolein co-treated with methacrylaldehyde co-treated with alpha-pinene co-treated with Ozone]] which results in increased oxidation of BAIAP2 mRNA (PMID 32699268)
- [Volatile Organic Compounds co-treated with Ozone] results in increased oxidation of BAIAP2 mRNA (PMID 32699268)
- [Air Pollutants results in increased abundance of Ozone] which affects the expression of BANP mRNA (PMID 35430440)
- [Air Pollutants results in increased abundance of Ozone] which affects the expression of BAP1 mRNA (PMID 35430440)
- [Acrolein co-treated with methacrylaldehyde co-treated with alpha-pinene co-treated with Ozone] results in increased oxidation of BAX mRNA (PMID 32699268)
- [Air Pollutants results in increased abundance of [Acrolein co-treated with methacrylaldehyde co-treated with alpha-pinene co-treated with Ozone]] which results in increased oxidation of BAX mRNA (PMID 32699268)
- Ozone inhibits the reaction [Hydrogen Peroxide results in increased expression of BAX mRNA] (PMID 27842206)
- [Volatile Organic Compounds co-treated with Ozone] results in increased oxidation of BAX mRNA (PMID 32699268)
- [Air Pollutants results in increased abundance of Ozone] which affects the expression of BAZ2A mRNA (PMID 35430440)
- [Acrolein co-treated with methacrylaldehyde co-treated with alpha-pinene co-treated with Ozone] results in decreased expression of BAZ2B mRNA (PMID 32699268)
- [Air Pollutants results in increased abundance of [Acrolein co-treated with methacrylaldehyde co-treated with alpha-pinene co-treated with Ozone]] which results in decreased expression of BAZ2B mRNA (PMID 32699268)
- [Volatile Organic Compounds co-treated with Ozone] results in decreased expression of BAZ2B mRNA (PMID 32699268)
- [Acrolein co-treated with methacrylaldehyde co-treated with alpha-pinene co-treated with Ozone] results in increased expression of BBC3 mRNA (PMID 32699268)
- [Air Pollutants results in increased abundance of [Acrolein co-treated with methacrylaldehyde co-treated with alpha-pinene co-treated with Ozone]] which results in increased expression of BBC3 mRNA (PMID 32699268)
- [Air Pollutants results in increased abundance of Ozone] which affects the expression of BBC3 mRNA (PMID 35430440)
- [Volatile Organic Compounds co-treated with Ozone] results in increased expression of BBC3 mRNA (PMID 32699268)
- [Air Pollutants results in increased abundance of Ozone] which affects the expression of BBS12 mRNA (PMID 35430440)
- [Acrolein co-treated with methacrylaldehyde co-treated with alpha-pinene co-treated with Ozone] results in decreased expression of BBX mRNA (PMID 32699268)
- [Air Pollutants results in increased abundance of [Acrolein co-treated with methacrylaldehyde co-treated with alpha-pinene co-treated with Ozone]] which results in decreased expression of BBX mRNA (PMID 32699268)
- [Volatile Organic Compounds co-treated with Ozone] results in decreased expression of BBX mRNA (PMID 32699268)
- [Air Pollutants results in increased abundance of Ozone] which affects the expression of BCAP29 mRNA (PMID 35430440)
- [Acrolein co-treated with methacrylaldehyde co-treated with alpha-pinene co-treated with Ozone] results in increased oxidation of BCAR3 mRNA (PMID 32699268)
- [Air Pollutants results in increased abundance of [Acrolein co-treated with methacrylaldehyde co-treated with alpha-pinene co-treated with Ozone]] which results in increased oxidation of BCAR3 mRNA (PMID 32699268)
- [Volatile Organic Compounds co-treated with Ozone] results in increased oxidation of BCAR3 mRNA (PMID 32699268)
- [Acrolein co-treated with methacrylaldehyde co-treated with alpha-pinene co-treated with Ozone] results in decreased expression of BCAS3 mRNA (PMID 32699268)
- [Acrolein co-treated with methacrylaldehyde co-treated with Ozone] results in decreased expression of BCAS3 mRNA (PMID 32845096)
- [Air Pollutants results in increased abundance of [Acrolein co-treated with methacrylaldehyde co-treated with alpha-pinene co-treated with Ozone]] which results in decreased expression of BCAS3 mRNA (PMID 32699268)
- [Air Pollutants results in increased abundance of Ozone] which affects the expression of BCAS3 mRNA (PMID 35430440)
- [Volatile Organic Compounds co-treated with Ozone] results in decreased expression of BCAS3 mRNA (PMID 32699268)
